A Coactivator and Corepressor Model for  Signaling.Under -deficient conditions, DELLA proteins are stable and localized in nuclei
DELLAs Function as Coactivators of GAI-ASSOCIATED FACTOR1 in Regulation of Gibberellin Homeostasis and Signaling in Arabidopsis. Jutarou Fukazawa, et al. Plant Cell. 2014 Jul;26(7):2920-2938. PMC4145123, F9

A Coactivator and Corepressor Model for Signaling.Under -deficient conditions, DELLA proteins are stable and localized in nuclei. DELLAs titrate PIF and BZR transcription factors by inhibiting DNA binding activity while exhibiting high transcriptional activity with GAF1. In the presence of , DELLAs are degraded via the 26S proteasome pathway. On the one hand, PIF and BZR activate target genes such as PACLOBUTRAZOL RESISTANCE (PRE) and EXPANSIN. On the other hand, the GAF1-TPR complex exhibits transcriptional repression activity. -induced functional conversion of the GAF1 complex in plants depends on the degradation of coactivator DELLA proteins.
